Type: protein
Organism: Homo sapiens

Curated causal relations that act on it:
1. MAP1LC3B (Microtubule-associated protein 1 light chain 3 beta) down-regulates [this protein] by binding.
  Evidence (PMID 19250911; Homo sapiens, HEK-293 cell): We performed glutathione s-transferase (gst) pull-down assays using extracts from hek293 cells overexpressing an ha-tagged [this protein](d50r) mutant, which lacks the ability to bind p62 (lamark et al., 2003) (figures s1a and s1b, available online), and gst fusions of six human atg8 homologs: gabarap, gabarapl1, gabarapl2, lc3a, lc3b, and lc3c. Indeed, [this protein] interacted with all these members of the mammalian atg8 protein family. downregulation of either lc3 or gabarap (or both) family members leads to stabilization and p62-dependent aggregation of [this protein].
2. MAP1LC3C (Microtubule-associated protein 1 light chain 3 gamma) down-regulates [this protein] by binding.
  Evidence (PMID 19250911; Homo sapiens, HEK-293 cell): We performed glutathione s-transferase (gst) pull-down assays using extracts from hek293 cells overexpressing an ha-tagged [this protein](d50r) mutant, which lacks the ability to bind p62 (lamark et al., 2003) (figures s1a and s1b, available online), and gst fusions of six human atg8 homologs: gabarap, gabarapl1, gabarapl2, lc3a, lc3b, and lc3c. Indeed, [this protein] interacted with all these members of the mammalian atg8 protein family. . downregulation of either lc3 or gabarap (or both) family members leads to stabilization and p62-dependent aggregation of [this protein].
3. GSK3A (Glycogen synthase kinase-3 alpha) down-regulates the activity of [this protein] by phosphorylation at Thr586 (HNTPVDVtPCMSPLP).
  Evidence (PMID 24879152; in vitro): The autophagy receptor [this protein] (neighbor of BRCA1 gene 1) binds UB/ubiquitin and the autophagosome-conjugated MAP1LC3/LC3 (microtubule-associated protein 1 light chain 3) proteins, thereby ensuring ubiquitinated protein degradation Here we show that [this protein] is a substrate of GSK3. [this protein] phosphorylation by GSK3 at Thr586 prevents the aggregation of ubiquitinated proteins and their selective autophagic degradation.
4. GSK3B (Glycogen synthase kinase-3 beta) down-regulates the activity of [this protein] by phosphorylation at Thr586 (HNTPVDVtPCMSPLP).
  Evidence (PMID 24879152; in vitro): The autophagy receptor [this protein] (neighbor of BRCA1 gene 1) binds UB/ubiquitin and the autophagosome-conjugated MAP1LC3/LC3 (microtubule-associated protein 1 light chain 3) proteins, thereby ensuring ubiquitinated protein degradation Here we show that [this protein] is a substrate of GSK3. [this protein] phosphorylation by GSK3 at Thr586 prevents the aggregation of ubiquitinated proteins and their selective autophagic degradation.

Regulated entity: NBR1
Identifier: Q14596
Protein name: Next to BRCA1 gene 1 protein